7-methyl-trans-oct-2-enoyl-ACP (cpd11527) in ModelSEED biochemistry

formula C20H35N2O8PRS, charge -1, mass 495.0

Formed in:
- 7-methyl-3-hydroxy-octanoyl-ACP <=> H2O + 7-methyl-trans-oct-2-enoyl-ACP (rxn05390, EC 4.2.1.0)
Consumed in:
- NADPH + H+ + 7-methyl-trans-oct-2-enoyl-ACP <=> NADP + 7-methyl-octanoyl-ACP (rxn05391, EC 1.3.1.0)
- NADH + H+ + 7-methyl-trans-oct-2-enoyl-ACP <=> NAD + 7-methyl-octanoyl-ACP (rxn05440, EC 1.3.1.0)